Organism: Homo sapiens
Source: PhosphoSitePlus regulatory sites

Modified sites with a known effect (7):
- T440 phosphorylation: RNREHFAtIRTASLV | function: molecular association, regulation | process: cytoskeletal reorganization | protein binding: MYL5 (induced); DBN1 (induced) | other binding: Other (induced) | note: induces binding to membrane phosphoinositides; spine development | PMID 25456499; 36595571
- T443 phosphorylation: EHFATIRtASLVTRQ | function: molecular association, regulation | other binding: Other (induced) | note: induces binding to membrane phosphoinositides | PMID 36595571
- T502 phosphorylation: RLDKDLEtQRNNFAA | function: activity, induced | process: cell cycle regulation | PMID 17396146
- S554 phosphorylation: ELNSFLEsQKREYKL | process: cell cycle regulation | PMID 17396146
- T643 phosphorylation: EELNKRQtQKDLEHA | function: activity, induced | process: cell cycle regulation | PMID 17396146
- T785 phosphorylation: SINEMLStQALRLDE | function: activity, induced | process: cell cycle regulation | PMID 17396146
- S990 phosphorylation: SRSTSVTsQISNGSH | function: activity, induced | process: cell cycle regulation | PMID 17396146

Protein: TAOK1 (TAO kinase 1)
Protein type: EC 2.7.11.1; KINASE; Kinase, protein; Protein kinase, STE; Protein kinase, Ser/Thr (non-receptor)
UniProt: Q7L7X3
